MNXR121369: reaction in the MetaNetX namespace

Reaction: UDP (MNXM1102128) + a 1,2-diacyl-3-O-(alpha-D-galactopyranosyl-(1->2)-O-alpha-D-glucopyranosyl)-sn-glycerol (MNXM166748) + H(+) (MNXM1) = UDP-alpha-D-galactose (MNXM1104754) + a 1,2-diacyl-3-O-(alpha-D-glucopyranosyl)-sn-glycerol (MNXM738737)
Mass and charge balanced.
EC numbers: 2.4.1

The same reaction in each source database:
- MetaCyc RXN-18054: UDP-alpha-D-galactose + a 1,2-diacyl-3-O-(alpha-D-glucopyranosyl)-sn-glycerol => a 1,2-diacyl-3-O-(alpha-D-galactopyranosyl-(1->2)-O-alpha-D-glucopyranosyl)-sn-glycerol + UDP + H+
